Kinetic measurements of one enzymatic reaction
Escherichia coli: acid phosphatase (EC 3.1.3.2), aphA (P0AE22). Source: Biochemical characterization of the class B acid phosphatase (AphA) of Escherichia coli MG1655 (PMID 16297670).
  forward direction; rate law Michaelis-Menten; recombinant; pH 6, 37 °C; kcat 15 s^-1, concentration(unknown compound) 1.42e-08 M, kcat/Km(dGMP) 5e+06 M^-1 s^-1, Km(dGMP) 3e-06 M
Escherichia coli: 5'-nucleotidase (EC 3.1.3.5).
  forward direction; rate law Michaelis-Menten; pH 7, 37 °C; concentration(dGMP) 5e-06 to 0.002 M, kcat 8.04 ± 0.39 s^-1, concentration(unknown compound) 0.00125 to 0.01 mg/ml, Km(dGMP) 0.00028 ± 4e-05 M, kcat/Km(dGMP) 2.87e+04 M^-1 s^-1, Vmax 0.0002733 ± 1.333e-05 mol s^-1 g^-1, concentration(Mn2+) 0.0005 M
  forward direction; rate law Michaelis-Menten; pH 8, 37 °C; kcat 0.2 ± 0.01 s^-1, Km(dGMP) 4.7e-05 ± 5e-06 M, concentration(Co2+) 0.0005 M, concentration(unknown compound) 0.00125 to 0.01 mg/ml, kcat/Km(dGMP) 4220 M^-1 s^-1, Vmax 7.667e-06 ± 5e-07 mol s^-1 g^-1, concentration(dGMP) 5e-06 to 0.002 M
Homo sapiens: nucleotidase (EC 3.1.3.31).
  forward direction; pH 5, 37 °C; Vmax 1.49e-06 mol s^-1 g^-1, Km(dGMP) 0.00115 M, concentration(dGMP) 0 to 0.001 M, concentration(unknown compound) 0.04 mg/ml
  forward direction; pH 6, 37 °C; concentration(Mg2+) 0.02 M, concentration(unknown compound) 0.04 mg/ml, Vmax 1.393e-06 mol s^-1 g^-1, concentration(dGMP) 0 to 0.001 M, Km(dGMP) 0.0023 M
Homo sapiens: 5'-nucleotidase (EC 3.1.3.5).
  forward direction; rate law Michaelis-Menten; pH 6.5, 37 °C; Vmax 1.683e-05 mol s^-1 g^-1, concentration(dGMP) 0.0001 to 0.009 M, concentration(dGMP) 0.05 M, Km(dGMP) 0.00215 M
Homo sapiens: 5'-nucleotidase (EC 3.1.3.5). Source: Human placental cytoplasmic 5'-nucleotidase. Kinetic properties and inhibition (PMID 3001058).
  forward direction; tissue placenta; rate law Michaelis-Menten; pH 7.4, 37 °C; Vmax 0.0001167 mol s^-1 g^-1, concentration(dGMP) 5e-06 to 0.0001 M, concentration(unknown compound) 0.001 to 0.0167 mg/ml, Km(dGMP) 4.4e-05 M
Rattus norvegicus: nucleotidase (EC 3.1.3.31). Source: A new nucleotidase of rat liver with activity toward 3'-and 5'-nucleotides (PMID 4326159).
  forward direction; tissue liver; activated by Mg2+; rate law Michaelis-Menten; pH 6.1, 37 °C; concentration(unknown compound) 0.0004 mg/ml, Km(dGMP) 0.0011 M, concentration(Mg2+) 0.02 M, Vmax 0.000185 mol s^-1 g^-1
Rattus norvegicus: 5'-nucleotidase (EC 3.1.3.5), Nt5c3b (Q6AYP7). Source: Purification and some properties of cytosol 5'-nucleotidase from rat liver (PMID 6260203).
  forward direction; tissue liver; activated by Na+, Mg2+; rate law Michaelis-Menten; pH 6.5, 37 °C; concentration(Mg2+) 0.05 M, Km(dGMP) 0.0011 M, concentration(Na+) 0.5 M, Vmax 0.0003267 mol s^-1 g^-1
Saccharomyces cerevisiae: 5'-deoxynucleotidase (EC 3.1.3.89), YGK1 (P53144). Source: Structural and biochemical characterization of the yeast HD domain containing protein YGK1 reveals a metal-dependent nucleoside 5'-monophosphatase (PMID 29752939).
  forward direction; cofactor Co2+; recombinant; 30 °C; Km(dGMP) 0.00018 ± 1.5e-05 M, concentration(Co2+) 0.0001 M, concentration(unknown compound) 1e-07 M, kcat/Km(dGMP) 6670 M^-1 s^-1, Vmax 3e-06 ± 8.333e-08 mol s^-1 g^-1, concentration(dGMP) 1e-05 to 0.005 M, kcat 1.2 ± 0.005 s^-1

Reaction: H2O + dGMP <-> Phosphate + Deoxyguanosine (SABIO-RK)